mahanine
Homo sapiens, Comparative Toxicogenomics Database, MeSH C465290

Mahanine results in increased cleavage of protein:
- CASP3, CASP9, PARP1 (PMID 30468732)

Mahanine results in decreased phosphorylation of protein:
- AKT1, MTOR (PMID 30468732)

Mahanine results in increased expression of protein:
- BAX (PMID 30468732)

Mahanine results in decreased expression of protein:
- CCNB1 (PMID 30468732)

Interactions in context:
- mahanine results in decreased expression of and results in decreased phosphorylation of CDC25C protein (PMID 30468732)
- mahanine results in decreased expression of and results in decreased phosphorylation of CDK1 protein (PMID 30468732)

Effects on cell and tissue processes:
- mahanine results in increased apoptotic process, in Brain, Cell Line, Tumor (PMID 30468732)
- mahanine results in decreased cell growth, in Brain, Cell Line, Tumor (PMID 30468732)
- mahanine results in decreased cell migration, in Brain, Cell Line, Tumor (PMID 30468732)
- mahanine results in increased negative regulation of mitotic cell cycle, in Brain, Cell Line, Tumor (PMID 30468732)
